# acyl-CoA:NADP+ cis-2-oxidoreductase
KEGG reaction R00387

Equation:
Acyl-CoA + NADP+ <=> cis-2,3-Dehydroacyl-CoA + NADPH + H+

Compounds:
  NADPH (C00005, C21H30N7O17P3)
  NADP+ (C00006, C21H29N7O17P3)
  Acyl-CoA (C00040, C22H35N7O17P3SR)
  H+ (C00080, H)
  cis-2,3-Dehydroacyl-CoA (C01122, C24H37N7O17P3SR)

Substrate-product pairs:
  NADPH / NADP+ (RC00001)

Enzymes:
  cis-2-enoyl-CoA reductase (NADPH) (EC 1.3.1.37)

Comment:
  general reaction
